enabled by SOV1 Scer
GO-CAM causal activity model. Organism: Saccharomyces cerevisiae S288C.
Gene products: SOV1

Activities:
1. translation activator activity, enabled by SOV1 [mutant phenotype: PMID 32449921]
   part of: mitochondrial translation [PMID 32449921]

2. activity of SOV1 [mutant phenotype: PMID 32449921]
   is causally upstream of or within mitochondrial ribosome assembly [mutant phenotype: PMID 32449921]